DUMP biosynthesis in Bordetella parapertussis (strain 12822 / ATCC BAA-587 / NCTC 13253)

Class: Pyrimidine metabolism

Sub-pathway: dUMP from dCTP (dUTP route)
Step 1 of 2: dCTP deaminase, gene dcd (BPP0760), UniProt Q7W1D3, EC 3.5.4.13
  dCTP + H2O + H(+) = dUTP + NH4(+) [RHEA:22680]
  Evidence for the pathway: by sequence model
Step 2 of 2: Deoxyuridine 5'-triphosphate nucleotidohydrolase, gene dut (BPP1976), UniProt Q7W8Z8, EC 3.6.1.23
  dUTP + H2O = dUMP + diphosphate + H(+) [RHEA:10248]
  Cofactors: Mg(2+)
  Function: This enzyme is involved in nucleotide metabolism: it produces dUMP, the immediate precursor of thymidine nucleotides and it decreases the intracellular concentration of dUTP so that uracil cannot be incorporated into DNA.
  Evidence for the pathway: by sequence model
